Regulation of inflammatory response enabled by dpp9 and pycard Drer
GO-CAM causal activity model. Organism: Danio rerio.
Gene products: dpp9, pycard

Activities:
1. activity of dpp9 [mutant phenotype: PMID 36112693]
   is causally upstream of or within regulation of inflammatory response [mutant phenotype: PMID 36112693]
2. activity of pycard [genetic interaction: PMID 36112693]
   is causally upstream of or within regulation of inflammatory response [genetic interaction: PMID 36112693]
Other statements:
- dpp9
- molecular_function
- pycard
- regulation of inflammatory response